Ubiquitin E3 ligase (CUL3, KLHL20, RBX1)
Homo sapiens, CORUM

Death-associated protein kinase (DAPK) is a mediator of interferon-induced cell death. The Ubiquitin E3 ligase (CUL3, KLHL20, RBX1) complex promotes DAPK polyubiquitination, thereby inducing the proteasomal degradation of DAPK and attenuation of autophagy. In interferon-treated cells, the enrichment and sequestration of KLHL20 in PML nuclear bodies disrupts KLHL20–DAPK complex, thus impairing DAPK ubiquitination by KLHL20.

Functions: cullin-RING ubiquitin ligase complex; proteasome-mediated ubiquitin-dependent protein catabolic process; negative regulation of autophagic cell death
Cell line: HEK 293T cells
Purification: anti tag coimmunoprecipitation
Reference: PMID 20389280

Subunits (3):
- KLHL20 (kelch like family member 20): Kelch-like protein 20
- RBX1 (ring-box 1): E3 ubiquitin-protein ligase RBX1
- CUL3 (cullin 3): Cullin-3
